Pathway figure: Eukaryotic mechanisms that manage replication– transcription conflicts
Paper: Replication and transcription on a collision course: eukaryotic regulation mechanisms and implications for DNA stability. Alessandra Brambati, et al. Front Genet. 2015;6:166. PMC4412130, F1
Text mining of the figure suggests these Homo sapiens genes: ATR, TOP1, TREX2, MRC1, PIF1, RECQL5

Caption: Eukaryotic mechanisms that manage replication– transcription conflicts. Schematic representation of a head-on encounter between the replisome and RNAPII. The cotrascriptional processing of nascent RNA, including its export through the nuclear envelope mediated by the THO/TREX and TREX2 complexes, can impede replication forks progression. The ATR checkpoint pathway temporarily inhibits RNA export by phosphorylating nucleoporins, thus allowing fork advancement. However, this process may generate harmful R-loop structures, more likely in head-on replication–transcription encounters. Multiple factors, including the accessory DNA/RNA helicases of the replisome Sen1/SETX and Pif1, the RNA exosome, RNaseH2, and Toposomerase I, may cooperate in limiting R-loop accumulation at the fork. The FACT complex, which interacts with SETX, could be involved in the re-establishment of chromatin status upon replication–transcription collisions. R-loops can be also processed into DSBs by XPG and XPF endonucleases. Hog1-dependent Mrc1 phosphorylation and RecQL5 modulate the speed of the replisome or RNAPII, respectively, while Dicer dislodges RNAPII at fork passage. Failure to promptly remove R-loops (gray box) causes not only DSBs, but also chromatin condensation through the accumulation of H3S10P and H3K9me2 markers, which contributes to fork arrest and gene silencing. Unrestrained R-loop accumulation has been also linked to repeats expansion and inflammation events, thus contributing to cancer and neurodegeneration (refer to text for further details).
